Reaction: 3-Iodo-L-tyrosine + hIYD-FMN <-> Enzyme-ligand complex (SABIO-RK)

Homo sapiens: iodotyrosine deiodinase (EC 1.21.1.1), IYD (Q6PHW0). Source: A switch between one- and two-electron chemistry of the human flavoprotein iodotyrosine deiodinase is controlled by substrate (PMID 25395621).
  3-Iodo-L-tyrosine + hIYD-FMN => Enzyme-ligand complex
Homo sapiens: iodotyrosine deiodinase (EC 1.21.1.1), IYD (Q6PHW0). Source: Active Site Binding Is Not Sufficient for Reductive Deiodination by Iodotyrosine Deiodinase (PMID 28157283).
  hIYD-FMN + 3-Iodo-L-tyrosine => Enzyme-ligand complex